Organism: Bos taurus (Bovine)

Member: Galactose mutarotase, gene GALM, UniProt Q5EA79, EC 5.1.3.3
  beta-D-galactose => alpha-D-galactose [RHEA:28675]
  alpha-D-glucose = beta-D-glucose [RHEA:10264]
  Location: Cytoplasm
  Function: Mutarotase that catalyzes the interconversion of beta-D-galactose and alpha-D-galactose during galactose metabolism. Beta-D-galactose is metabolized in the liver into glucose 1-phosphate, the primary metabolic fuel, by the action of four enzymes that constitute the Leloir pathway: GALM, GALK1 (galactokinase), GALT (galactose-1-phosphate uridylyltransferase) and GALE (UDP-galactose-4'-epimerase). Involved in the maintenance of the equilibrium between the beta- and alpha-anomers of galactose, therefore ensuring a sufficient supply of the alpha-anomer for GALK1. Also active on D-glucose although shows a preference for galactose over glucose.
  Evidence for the pathway: by similarity
Member: Hexokinase-1, gene HK1, UniProt P27595, EC 2.7.1.1
  a D-hexose + ATP => a D-hexose 6-phosphate + ADP + H(+) [RHEA:22740]
  D-fructose + ATP => D-fructose 6-phosphate + ADP + H(+) [RHEA:16125]
  D-glucose + ATP => D-glucose 6-phosphate + ADP + H(+) [RHEA:17825]
  D-mannose + ATP => D-mannose 6-phosphate + ADP + H(+) [RHEA:11028]
  D-glucosamine + ATP => D-glucosamine 6-phosphate + ADP + H(+) [RHEA:10948]
  Regulation: Hexokinase is an allosteric enzyme inhibited by its product D-glucose 6-phosphate. Hexokinase activity is inhibited by N-acetyl-D-glucosamine.
  Location: Mitochondrion outer membrane; Peripheral membrane protein. Cytoplasm, cytosol
  Function: Catalyzes the phosphorylation of various hexoses, such as D-glucose, D-glucosamine, D-fructose, D-mannose and 2-deoxy-D-glucose, to hexose 6-phosphate (D-glucose 6-phosphate, D-glucosamine 6-phosphate, D-fructose 6-phosphate, D-mannose 6-phosphate and 2-deoxy-D-glucose 6-phosphate, respectively). Does not phosphorylate N-acetyl-D-glucosamine (By similarity). Mediates the initial step of glycolysis by catalyzing phosphorylation of D-glucose to D-glucose 6-phosphate (By similarity). Involved in innate immunity and inflammation by acting as a pattern recognition receptor for bacterial peptidoglycan. When released in the cytosol, N-acetyl-D-glucosamine component of bacterial peptidoglycan inhibits the hexokinase activity of HK1 and causes its dissociation from mitochondrial outer membrane, thereby activating the NLRP3 inflammasome (By similarity).
  Evidence for the pathway: by similarity

Pathway: hexose metabolism (carbohydrate metabolism) in Bos taurus (Bovine).
